E3 ubiquitin-protein ligase SHPRH
KEGG ortholog K15710
Symbol: SHPRH
EC: 5.6.2.-, 2.3.2.27

## Functional classification
* KEGG Orthology (KO) > Brite Hierarchies > Protein families: genetic information processing > Ubiquitin system
* Enzymes > 2. Transferases > 2.3  Acyltransferases > 2.3.2  Aminoacyltransferases > 2.3.2.27  RING-type E3 ubiquitin transferase
* Ubiquitin system > Ubiquitin ligases (E3) > Single Ring-finger type E3 > Other single Ring-finger type E3

## Genes in model organisms
* Homo sapiens (human): SHPRH
* Mus musculus (house mouse): Shprh
* Drosophila melanogaster (fruit fly): CG7376
* Caenorhabditis elegans (nematode): T05A12.4
* Saccharomyces cerevisiae (budding yeast): IRC20
* Arabidopsis thaliana (thale cress): AT2G40770
* Rattus norvegicus (rat): Shprh
* Danio rerio (zebrafish): shprh
* Schizosaccharomyces pombe (fission yeast): irc20
* Oryza sativa japonica (Japanese rice): 4344297

## Cross-references
* COG: COG0553

## References
* Unk I et al. Human SHPRH is a ubiquitin ligase for Mms2-Ubc13-dependent polyubiquitylation of proliferating cell nuclear antigen. Proc Natl Acad Sci U S A 103:18107-12 (2006) doi:10.1073/pnas.0608595103
* Motegi A et al. Polyubiquitination of proliferating cell nuclear antigen by HLTF and SHPRH prevents genomic instability from stalled replication forks. Proc Natl Acad Sci U S A 105:12411-6 (2008) doi:10.1073/pnas.0805685105
